bucindolol
Gallus gallus, Comparative Toxicogenomics Database, MeSH C024307

Bucindolol results in decreased expression of protein:
- ADRB1 (PMID 11392464)
